Epithelial Sodium Channel

Organism: Homo sapiens

Transport
Sodium: Extracellular Space => Cytosol; transporter in Cell Membrane

Subunits
Amiloride-sensitive sodium channel subunit alpha (SCNN1A, UniProt P37088). Sodium permeable non-voltage-sensitive ion channel inhibited by the diuretic amiloride. Mediates the electrodiffusion of the luminal sodium (and water, which follows osmotically) through the apical membrane of epithelial cells. Controls the reabsorption of sodium in kidney, colon, lung and sweat glands. Also plays a role in taste perception
Amiloride-sensitive sodium channel subunit beta (SCNN1B, UniProt P51168). Sodium permeable non-voltage-sensitive ion channel inhibited by the diuretic amiloride. Mediates the electrodiffusion of the luminal sodium (and water, which follows osmotically) through the apical membrane of epithelial cells. Controls the reabsorption of sodium in kidney, colon, lung and sweat glands. Also plays a role in taste perception
Amiloride-sensitive sodium channel subunit delta (SCNN1D, UniProt P51172). Sodium permeable non-voltage-sensitive ion channel inhibited by the diuretic amiloride. Mediates the electrodiffusion of the luminal sodium (and water, which follows osmotically) through the apical membrane of epithelial cells. Controls the reabsorption of sodium in kidney, colon, lung and sweat glands. Also plays a role in taste perception
Amiloride-sensitive sodium channel subunit gamma (SCNN1G, UniProt P51170). Sodium permeable non-voltage-sensitive ion channel inhibited by the diuretic amiloride. Mediates the electrodiffusion of the luminal sodium (and water, which follows osmotically) through the apical membrane of epithelial cells. Controls the reabsorption of sodium in kidney, colon, lung and sweat glands. Also plays a role in taste perception